RHEA:51832: tetracosanoate(out) + ATP(in) + CoA(in) + H(+)(out) = tetracosanoyl-CoA(in) + AMP(in) + diphosphate(in) + H(+)(in)

Left side:
- tetracosanoate (outside): CHEBI:31014; formula C24H47O2, charge -1; SMILES CCCCCCCCCCCCCCCCCCCCCCCC(=O)[O-]
- ATP [ATP(4−)] (inside): CHEBI:30616; formula C10H12N5O13P3, charge -4; SMILES Nc1ncnc2c1ncn2[C@@H]1O[C@H](COP(=O)([O-])OP(=O)([O-])OP(=O)([O-])[O-])[C@@H](O)[C@H]1O
- CoA [coenzyme A(4−)] (inside): CHEBI:57287; formula C21H32N7O16P3S, charge -4; SMILES CC(C)(COP(=O)([O-])OP(=O)([O-])OC[C@H]1O[C@@H](n2cnc3c(N)ncnc32)[C@H](O)[C@@H]1OP(=O)([O-])[O-])[C@@H](O)C(=O)NCCC(=O)NCCS
- H(+) [hydron] (outside): CHEBI:15378; formula H, charge 1; SMILES [H+]
Right side:
- tetracosanoyl-CoA [tetracosanoyl-CoA(4−)] (inside): CHEBI:65052; formula C45H78N7O17P3S, charge -4; SMILES CCCCCCCCCCCCCCCCCCCCCCCC(=O)SCCNC(=O)CCNC(=O)[C@H](O)C(C)(C)COP(=O)([O-])OP(=O)([O-])OC[C@H]1O[C@@H](n2cnc3c(N)ncnc32)[C@H](O)[C@@H]1OP(=O)([O-])[O-]
- AMP [adenosine 5'-monophosphate(2−)] (inside): CHEBI:456215; formula C10H12N5O7P, charge -2; SMILES Nc1ncnc2c1ncn2[C@@H]1O[C@H](COP(=O)([O-])[O-])[C@@H](O)[C@H]1O
- diphosphate [diphosphate(3−)] (inside): CHEBI:33019; formula HO7P2, charge -3; SMILES O=P([O-])([O-])OP(=O)([O-])O
- H(+) [hydron] (inside): CHEBI:15378; formula H, charge 1; SMILES [H+]
Reaction SMILES (left to right): CCCCCCCCCCCCCCCCCCCCCCCC(=O)[O-].NC1=NC=NC2=C1N=CN2[C@@H]1O[C@H](COP(=O)([O-])OP(=O)([O-])OP(=O)([O-])[O-])[C@@H](O)[C@H]1O.CC(C)(COP(=O)([O-])OP(=O)([O-])OC[C@H]1O[C@@H](N2C=NC3=C2N=CN=C3N)[C@H](O)[C@@H]1OP(=O)([O-])[O-])[C@@H](O)C(=O)NCCC(=O)NCCS.[H+]>>CCCCCCCCCCCCCCCCCCCCCCCC(=O)SCCNC(=O)CCNC(=O)[C@H](O)C(C)(C)COP(=O)([O-])OP(=O)([O-])OC[C@H]1O[C@@H](N2C=NC3=C2N=CN=C3N)[C@H](O)[C@@H]1OP(=O)([O-])[O-].NC1=NC=NC2=C1N=CN2[C@@H]1O[C@H](COP(=O)([O-])[O-])[C@@H](O)[C@H]1O.O=P([O-])([O-])OP(=O)([O-])O.[H+]
Status: approved, transport across a membrane, chemically balanced.
Specific form of: a fatty acid(out) + ATP(in) + CoA(in) + H(+)(out) = a fatty acyl-CoA(in) + AMP(in) + diphosphate(in) + H(+)(in) (RHEA:51580)
